Kif11 (MGI:MGI:1098231)
Organism: Mus musculus
Type: Gene Ontology causal activity model

Annotated activities:
- Kif11 acts causally upstream of or within mitotic centrosome separation [mutant phenotype: PMID 12840069]
- Kif11 acts causally upstream of or within spindle assembly (occurs in animal zygote) [mutant phenotype: PMID 22851319]
Other statements:
- Kif11 (located in mitotic spindle) [sequence orthology: PMID 23036704]